Organism: Yersinia pseudotuberculosis serotype O:3 (strain YPIII)

Member: N-acetylmuramic acid 6-phosphate etherase, gene murQ (YPK_1249), UniProt B1JRW1, EC 4.2.1.126
  N-acetyl-D-muramate 6-phosphate + H2O = N-acetyl-D-glucosamine 6-phosphate + (R)-lactate [RHEA:26410]
  Function: Specifically catalyzes the cleavage of the D-lactyl ether substituent of MurNAc 6-phosphate, producing GlcNAc 6-phosphate and D-lactate. Together with AnmK, is also required for the utilization of anhydro-N-acetylmuramic acid (anhMurNAc) either imported from the medium or derived from its own cell wall murein, and thus plays a role in cell wall recycling.
  Evidence for the pathway: by sequence model

Pathway: N-acetylmuramate degradation (amino-sugar metabolism) in Yersinia pseudotuberculosis serotype O:3 (strain YPIII).
